Ambra1: innate immunity interactions
Curated in InnateDB. Organism: Mus musculus.

- Pik3c3 interacts with Ambra1 (physical association). coimmunoprecipitation, brain, PMID 20417604